NPIPB8 (Homo sapiens): relations recorded in Comparative Toxicogenomics Database

NPIPB8 is affected by 2-palmitoylglycerol [PMID 37199045]; N(alpha)-methyl-L-tryptophan [PMID 31054353]; cadmium atom [PMID 35301059]; ethanol [PMID 29432896].